Enzyme: N-methyl-2-oxoglutaramate hydrolase
EC 3.5.1.36
Class: Hydrolases > Acting on carbon-nitrogen bonds, other than peptide bonds > In linear amides
Systematic name: N-methyl-2-oxoglutaramate methylamidohydrolase
Also called: 5-hydroxy-N-methylpyroglutamate synthase

Reaction:
N-methyl-2-oxoglutaramate + H2O = 2-oxoglutarate + methylamine

Reactions in KEGG:
N-Methyl-2-oxoglutaramate + H2O <=> Methylamine + 2-Oxoglutarate (R01587)

Substrates:
N-methyl-2-oxoglutaramate; H2O

Products:
2-oxoglutarate; methylamine

Comment:
In the reverse reaction, the product cyclizes non-enzymically to 2-hydroxy-N-methyl-5-oxo-L-proline.

History:
EC 3.5.1.36 created 1972

References:
Hersh LB. 5-hydroxy-N-methylpyroglutamate synthetase. Purification and mechanism of action. J Biol Chem 245:3526-35 (1970) PMID:5470822
Hersh LB et al. The enzymatic synthesis of 5-hydroxy-N-methylpyroglutamic acid. J Biol Chem 244:4677-83 (1969) PMID:5808511
